ROCK2
Organism: Homo sapiens

Complexes listed under this subunit:
ROCK2 x2 [PDB; PDB:7p6n, PDB:5u7q, PDB:8x8x, PDB:8x8y, PDB:5u7r, PDB:9ep8, PDB:6ed6, PDB:8gds]